Organism: Rhizobium johnstonii (strain DSM 114642 / LMG 32736 / 3841) (Rhizobium leguminosarum bv. viciae)

Sub-pathway: L-homocysteine from S-adenosyl-L-homocysteine
Step 1 of 1: Adenosylhomocysteinase, gene ahcY (RL0031), UniProt Q1MNC6, EC 3.13.2.1
  S-adenosyl-L-homocysteine + H2O = L-homocysteine + adenosine [RHEA:21708]
  Cofactors: NAD(+)
  Location: Cytoplasm
  Evidence for the pathway: by sequence model

Pathway: L-homocysteine biosynthesis (amino-acid biosynthesis) in Rhizobium johnstonii (strain DSM 114642 / LMG 32736 / 3841) (Rhizobium leguminosarum bv. viciae).
